MNXR94813: Transport by Monocarboxylate Transporter-2 into Extracellular Space

Reaction: PMF (MNXM01) [side 1] + 2-oxobutanoate (MNXM159) [side 1] = PMF (MNXM01) [side 2] + 2-oxobutanoate (MNXM159) [side 2]
Mass and charge balanced. Transport between compartments.
Compounds:
- PMF (MNXM01; mnx:PMF), H, charge 1, SMILES [H+]
- 2-oxobutanoate (MNXM159; chebi:16763), C4H5O3, charge -1, SMILES CCC(=O)C(=O)[O-]
EC numbers: 2.A.1.13.1; 2.A.1.13.5

The same reaction in each source database:
- BiGG 2OBUTt (Transport by Monocarboxylate Transporter-2 into Extracellular Space): 2-Oxobutanoate [cytosol] + H+ [cytosol] = H+ [extracellular] + 2-Oxobutanoate [extracellular]
- BiGG 2OBUTt2ipp (2-oxobutanoate transport out via proton symport (periplasm)): H+ [periplasm] + 2-Oxobutanoate [periplasm] = 2-Oxobutanoate [cytosol] + H+ [cytosol]
- BiGG r1155 (TCDB:2.A.1.13.5 TCDB:2.A.1.13.1): 2-Oxobutanoate [mitochondrion] + H+ [mitochondrion] = 2-Oxobutanoate [cytosol] + H+ [cytosol]
- ModelSEED rxn12522 (2-Oxobutanoate transport via proton symport; 2-Oxobutanoate transport): H+ [outside] + 2-Oxobutyrate [outside] = H+ [inside] + 2-Oxobutyrate [inside]
- ModelSEED rxn30222 (2-Oxobutanoate transport (extracellular to periplasm); 2-Oxobutanoate transport; 2-Oxobutanoate transport via proton symport; 2OBUTtex): H+ [inside] + 2-Oxobutyrate [inside] = H+ [outside] + 2-Oxobutyrate [outside]
- ModelSEED rxn30223 (2-Oxobutanoate transport (periplasm); 2-Oxobutanoate transport; 2-Oxobutanoate transport via proton symport; 2OBUTtpp): H+ [outside] + 2-Oxobutyrate [outside] = H+ [inside] + 2-Oxobutyrate [inside]
- VMH 2OBUTt: h [extracellular] + 2-Oxobutanoate [extracellular] => h [cytosol] + 2-Oxobutanoate [cytosol]
- VMH 2OBUTt2r: h [extracellular] + 2-Oxobutanoate [extracellular] => h [cytosol] + 2-Oxobutanoate [cytosol]
- VMH 2OBUTt2rpp: h [periplasm] + 2-Oxobutanoate [periplasm] => h [cytosol] + 2-Oxobutanoate [cytosol]
- VMH r1155: h [cytosol] + 2-Oxobutanoate [cytosol] => h [mitochondrion] + 2-Oxobutanoate [mitochondrion]
